# Hydrolethalus syndrome
KEGG disease H01265
Category: Congenital malformation

Hydrolethalus syndrome (HLS) is an autosomal recessive lethal malformation syndrome leading to stillbirth or death shortly after birth. HLS is characterized by hydrocephaly with absent upper midline structures of the brain, micrognathia and polydactyly. HLS is caused by mutations in HYLS1 and KIF7. Both genes code for ciliary or centriolar proteins that seem to be involved in early embryonic development of the midline.

## Genes
- (HLS1) HYLS1 (HYLS1 centriolar and ciliogenesis associated)
- (HLS2) KIF7 (kinesin family member 7)

## Networks
- HH signaling (nt06501)

## Classification
- Human diseases in ICD-11 classification > 20 Developmental anomalies > Multiple developmental anomalies or syndromes > LD2F  Syndromes with multiple structural anomalies, without predominant body system involvement
- Pathway-based classification of diseases > Signal transduction > nt06501  HH signaling

## Cross-references
- ICD-11: LD2F.1Y
- MeSH: C536079
- OMIM: 236680 614120

## References
- Mee L et al. Hydrolethalus syndrome is caused by a missense mutation in a novel gene HYLS1. Hum Mol Genet 14:1475-88 (2005) PMID:15843405 [HLS1]
- Putoux A et al. KIF7 mutations cause fetal hydrolethalus and acrocallosal syndromes. Nat Genet 43:601-6 (2011) PMID:21552264 [HLS2]
